Reaction: a pseudouridine955/2504/2580 in 23S rRNA = uridine955/2504/2580 in 23S rRNA
Mass and charge balanced.
Compounds:
- a pseudouridine955/2504/2580 in 23S rRNA (MNXM14412; metacycM:23S-rRNA-pseudouridine955-2504-2580), C9H10N2O12P2*2, charge -2, SMILES [*]OP(=O)([O-])OC[C@H]1O[C@@H](C2=CNC(=O)NC2=O)[C@H](O)[C@@H]1OP(=O)([O-])O[*]
- uridine955/2504/2580 in 23S rRNA (MNXM14417; metacycM:23S-rRNA-uridine955-2504-2580), C9H10N2O12P2*2, charge -2, SMILES [*]OP(=O)([O-])OC[C@H]1O[C@@H](N2C=CC(=O)NC2=O)[C@H](O)[C@@H]1OP(=O)([O-])O[*]

The same reaction in each source database:
- MetaCyc: uridine955/2504/2580 in 23S rRNA => a pseudouridine955/2504/2580 in 23S rRNA
- ModelSEED: 23S-rRNA-uridine955-2504-2580 = 23S-rRNA-pseudouridine955-2504-2580

Names: 23S rRNA pseudouridine955/2504/2580 synthase; 23S rRNA-uridine955/2504/2580 uracil mutase; RXN-11838.c; RluC; pseudouridine synthase RluC; 23S rRNA pseudouridine(955/2504/2580) synthase
EC numbers: 5.4.99.24 (23S rRNA pseudouridine(955/2504/2580) synthase)
Source identifiers: MetaCyc RXN-11838, ModelSEED rxn22178
MetaNetX MNXR117185
